Kinetic measurements of one enzymatic reaction
Rattus norvegicus: squalene monooxygenase (EC 1.14.14.17). Source: Drug design based on biosynthetic studies: synthesis, biological activity, and kinetics of new inhibitors of 2,3-oxidosqualene cyclase and squalene epoxidase (PMID 2678608).
  - forward direction; tissue liver; inhibited by Squalenoid acetylene; IC50(Squalenoid acetylene) 0.0002 M
  - forward direction; tissue liver; inhibited by Squalenoid methylacetylene; IC50(Squalenoid methylacetylene) 0.0001 M
  - forward direction; tissue liver; inhibited by Squalenoid methylallene; IC50(Squalenoid methylallene) 6e-05 M
  - forward direction; tissue liver; inhibited by Squalenoid bis-acetylene; IC50(Squalenoid bis-acetylene) 0.00017 M
  - forward direction; tissue liver; inhibited by Squalenoid bis-methylacetylene; IC50(Squalenoid bis-methylacetylene) 8e-05 M
  - forward direction; tissue liver; inhibited by Squalenoid bis-allene; IC50(Squalenoid bis-allene) 5e-05 M

Reaction: O2 + Reduced acceptor + Squalene <-> H2O + Acceptor + (S)-2,3-Epoxysqualene (SABIO-RK)